MNXR167730: reaction in the MetaNetX namespace

Reaction: a 1-O-alkyl-sn-glycero-3-phosphocholine (MNXM727572) + H2O (WATER) = a 1-O-alkyl-sn-glycero-3-phosphate (MNXM730104) + choline (MNXM90)
Not balanced or not checked.
Compounds:
- a 1-O-alkyl-sn-glycero-3-phosphocholine (MNXM727572; chebi:30909), C8H19NO6P*, charge 0, SMILES [*]OC[C@@H](O)COP(=O)([O-])OCC[N+](C)(C)C
- H2O (WATER; mnx:WATER), H2O, charge 0, SMILES [H]O[H]
- a 1-O-alkyl-sn-glycero-3-phosphate (MNXM730104; chebi:58014), C3H6O6P*, charge -2, SMILES [*]OC[C@@H](O)COP(=O)([O-])[O-]
- choline (MNXM90; chebi:15354), C5H14NO, charge 1, SMILES C[N+](C)(C)CCO

The same reaction in each source database:
- Rhea 39927: a 1-O-alkyl-sn-glycero-3-phosphocholine + H2O = a 1-O-alkyl-sn-glycero-3-phosphate + choline + H(+)
